Regulated operon: ypqA
Organism: Bacillus subtilis 168
Source: DBTBS 4.1

Genes
Genes Synonyms Direction Genome position Function COG ID
ypqA
+ 2337577..2337996 COG0071O

Operon evidence: Genome analysis; upstream and downstream gene are on the opposite strand
Reference: Genbank L47838

Promoters

Binding factor Regulation Location Absolute position Binding seq.(cis-element) Experimental evidence
SigE Promoter -37:+12 2337521..2337569 TTTATAACAACATCTGGCATAGACGCATAATCTGGTTAAAAAAGGCGGT Eichenberger P, et al. (2004): Race-PCR
SigK Promoter -37:+12 2337521..2337569 TTTATAACAACATCTGGCATAGACGCATAATCTGGTTAAAAAAGGCGGT Eichenberger P, et al. (2004): Race-PCR

Terminator

Terminator sequence Absolute position Position from stop codon Free energy [kcal/mol] Downstream of
CTTTCCAAAAAATAAGCATGAATGAACGATTCATTCATGCTTCTATCATTTAAAA
               >>>>>>>>>>>   <<<<<<<<<<<
2337987..2338011
-9..15
-16.4
ypqA
